CRL3 E3 ubiquitin ligase complex, KLHL25 variant
Organism: Homo sapiens
Complex Portal accession: CPX-8126
Also called: BCR E3 ubiquitin ligase complex, KLHL25 variant; CRL3-KLHL25 complex
Assembly: Heterohexamer

E3 ubiquitin ligase which catalyzes the transfer of ubiquitin from an E2 enzyme to a substrate bound to a substrate receptor by promoting the formation of an isopeptide bond between the Ub carboxy-terminus and specific lysine side chains on the substrate. CRL3-KLHL25 target proteins include the ATP-citrate lyase (P53396) which converts mitochondrial-derived citrate into acetyl-CoA and oxaloacetic acid, and provides the main acetyl-CoA source for de novo fatty acid synthesis.

Properties: The cullin protein (CUL3) acts as an assembly fact,or that provides a scaffold for assembly of a RING box-domain protein (RBX1) and a BTB (Bric-a-brac, Tramtrack, and Broad) domain-containing proteins as substrate receptor. The BTB adaptor domain dimerizes and recruits two CUL3 subunits into the CRL3 complex via an 8 amino acid N-terminal extension sequence of CUL3 which enables binding to the 3-box, a two-helix extension of the BTB domain, in a hydrophobic groove centrally located between the BTB and BACK domains of the adaptor. The BTB-containing proteins typically host a second protein-protein interaction domain, so that a single subunit functions as both adaptor and substrate-recognition module.

Gene Ontology: Cul3-RING ubiquitin ligase complex (GO:0031463); ubiquitin protein ligase activity (GO:0061630); proteasome-mediated ubiquitin-dependent protein catabolic process (GO:0043161); ubiquitin binding (GO:0043130)

Components:
1. RBX1 (E3 ubiquitin-protein ligase RBX1, UniProt P62877), 2 copies
2. CUL3 (Cullin-3, UniProt Q13618), 2 copies
3. KLHL25 (Kelch-like protein 25, UniProt Q9H0H3), 2 copies

EC: 2.3.2.32
Reactome: R-HSA-976101
Evidence: biological system reconstruction evidence based on inference from background scientific knowledge used in manual assertion (ECO:0005547)
References: PMID 35580799, PMID 24959344, PMID 29249570, PMID 34491895